Curated chemical-gene interactions, Comparative Toxicogenomics Database
Organism: Cricetulus griseus

The compound metabolite results in increased phosphorylation of protein:
- H2AX (PMID 31103741)

Effects on cell and tissue processes:
- the compound metabolite results in decreased cellular metabolic process, in Lung, Cell Line (PMID 31103741)
- the compound metabolite results in increased micronucleus organization, in Lung, Cell Line (PMID 31103741)

Compound: lasiocarpine (MeSH C005136)
